Malonyl-CoA methyl ester (cpd20921) in ModelSEED biochemistry

formula C25H36N7O19P3S, charge -4, mass 867.0; SMILES COC(=O)CC(=O)SCCNC(=O)CCNC(=O)[C@H](O)C(C)(C)COP(=O)([O-])OP(=O)([O-])OC[C@H]1O[C@@H](n2cnc3c(N)ncnc32)[C@H](O)[C@@H]1OP(=O)([O-])[O-]; InChIKey CHQAJZULNPRMEN-ITIYDSSPSA-J

Synonyms: Malonyl-[acp] methyl ester; Malonyl-[acyl-carrier protein] methyl ester; malonyl-[ACP] methyl ester

KEGG C19673; MetaCyc CPD-12454

Formed in:
- S-Adenosyl-L-methionine + Malonyl-CoA <=> S-Adenosyl-homocysteine + Malonyl-CoA methyl ester (rxn16385, EC 2.1.1.197)
- S-Adenosyl-L-methionine + Malonyl-acyl-carrierprotein- <=> S-Adenosyl-homocysteine + Malonyl-CoA methyl ester (rxn39955)
Consumed in:
- Malonyl-acyl-carrierprotein- + Malonyl-CoA methyl ester <=> CoA + CO2 + 3-Ketoglutaryl-ACP-methyl-ester (rxn21856, EC 2.3.1.180)
- Malonyl-acyl-carrierprotein- + Malonyl-CoA methyl ester <=> CO2 + ACP + 3-Ketoglutaryl-[acp] methyl ester (rxn40014)